Pathway figure: Transmembrane protein UNC93B1 (black spring-like shape) associates with various toll-like receptors (horseshoe-like shapes) in the endoplasmic reticulum to help load them into vesicles coated with COPII for transport to the Golgi
Paper: Different routes to the same destination. Kachiko Hayashi, et al. eLife. 2013;2:e00572. PMC3576710, F1
Text mining of the figure suggests these Homo sapiens genes: TLR9, TLR7, TLR3

Caption: TLR9 (dark blue) follows the secretory pathway (route 1) to the plasma membrane, where AP-2 (yellow oval) binds to the UNC93B1 and transports the TLR9/UNC93B1 complex to the endosome. After being cleaved by proteases inside the endosome, TLR9 becomes active and is able to send signals to induce inflammation, which is part of the immune response. AP-3 (dark pink) can then direct TLR9 to a different type of endosome, from which it can activate the production of proteins called interferons (IFNs), which are part of the antiviral immune response. TLR7 (red) follows a different path (route 2) that does not involve going to the plasma membrane, but does result in the induction of inflammation and the production of interferons. This pathway starts with AP-4 (orange oval) binding to the receptor in the Golgi and transporting it to an endosome. Four other toll-like receptors—TLR3, TLR11, TLR12 and TLR13—also likely follow this path. AP: clathrin adaptor protein; COPII: coat protein complex II; NF-κB: nuclear factor-kappaB.
